1-amino-1,3-dicarboxycyclopentane
Rattus norvegicus, Comparative Toxicogenomics Database, MeSH C036361

1-amino-1,3-dicarboxycyclopentane results in increased phosphorylation of protein:
- Map2 (PMID 15893642)

Interactions in context:
- 1-amino-1,3-dicarboxycyclopentane inhibits the reaction [2-amino-4-phosphonobutyric acid binds to GRIA4 protein] (PMID 10556940)
- Ammonia inhibits the reaction [1-amino-1,3-dicarboxycyclopentane results in increased phosphorylation of MAP2 protein] (PMID 15893642)
